New medical therapy for Cushing disease?
A new medical therapy for Cushing disease?. Fredric E. Wondisford. J Clin Invest. 2011 Dec 1;121(12):4621-4623. PMC3226342, F2

(A) Relationship between Pomc expression (which encodes a precursor protein that can be cleaved to generate ACTH) and pituitary cell growth mediated by the MAPK pathway. Corticotroph adenomas have aberrant MAPK pathway activation, resulting in pituitary cell growth and increased Pomc expression (). (B) Use of a TKI reduces corticotroph adenoma growth and Pomc expression, which is mediated by the MAPK signaling pathway.

Text mining of the figure suggests these Homo sapiens genes: MAPK9, MAPK12, MAPK11, MAPK13, EGFR, MAPK3, MAPK10, POMC, MAPK8, MAPK1, MAPK14
